VPS72: pathway-derived functional interactions
Reactome functional interaction network. Organism: Homo sapiens.

VPS72 acts on [catalysis] H4C1.
VPS72 is acted on by [expression control] ELK4, ETS1, POU2F2, SIX5, SRF.
VPS72 is functionally linked, without direction, to [same complex] ACTB, ACTL6A, BRD8, DMAP1, EP400, EPC1, ING3, KAT5, MEAF6, MORF4L1, MORF4L2, MRGBP, RUVBL1, RUVBL2, TRRAP, YEATS4.